ttpa (ZFIN:ZDB-GENE-030131-4631)
Organism: Danio rerio
Type: Gene Ontology causal activity model

Annotated activities:
- ttpa acts causally upstream of or within central nervous system development [PMID 23077608]
- ttpa acts causally upstream of or within chordate embryonic development [PMID 23077608]